gold (III) porphyrin 1a
Rattus norvegicus, Comparative Toxicogenomics Database, MeSH C508665

Gold (III) porphyrin 1a results in decreased expression of mRNA:
- A2m, Aldoc, Asgr1, Bdh1, C4bpb, Cp, Crp, Ctrl, Egln3, Enpep, Ero1a, F10, Fabp7, Fga, Hmgcs1, Itih3, Kcnj1, Klkb1, Kng2, Lss, Ly6i, Mgll, Mmp13, Pbsn, Pdk2, Pgc, Prkcb, S1pr1, Sectm1b, Serpina3n, Serpina6, Serpine1, Spink1, Stc1, Sult2a6, Tcea2, Ugt2b, Vtn, Wnt4 (PMID 16206274)

Gold (III) porphyrin 1a results in increased expression of mRNA:
- Acot2, Adm, Areg, Atf3, Cdh1, Cited2, Cryl1, Ddit3, Dusp1, Dusp4, Ereg, Gdf15, H2ac25, Hist1h2bg, Hspa1a, Il1rl1, Jund, Klf6, Myc, Niban1, Pde4d, Ppargc1a, Ppp1r15a, Rest, Smad7, Tspan8, Wnk4 (PMID 16206274)

Gold (III) porphyrin 1a results in increased expression of protein:
- Ddit3, Ppp1r15a (PMID 16206274)

Effects on cell and tissue processes:
- DDIT3 mutant form inhibits the reaction [gold (III) porphyrin 1a results in increased apoptotic process], in Liver, Cell Line, Tumor (PMID 16206274)
- gold (III) porphyrin 1a results in increased apoptotic process, in Liver, Cell Line, Tumor (PMID 16206274)
- PPP1R15A mutant form inhibits the reaction [gold (III) porphyrin 1a results in increased apoptotic process], in Liver, Cell Line, Tumor (PMID 16206274)
- DDIT3 mutant form inhibits the reaction [gold (III) porphyrin 1a results in decreased cell population proliferation], in Liver, Cell Line, Tumor (PMID 16206274)
- gold (III) porphyrin 1a results in decreased cell population proliferation, in Liver, Cell Line, Tumor (PMID 16206274)
- PPP1R15A mutant form inhibits the reaction [gold (III) porphyrin 1a results in decreased cell population proliferation], in Liver, Cell Line, Tumor (PMID 16206274)
